Zinc
Ovis aries, Comparative Toxicogenomics Database, MeSH D015032

Zinc binds to protein polymorphism:
- PRNP (PMID 16777497)

Interactions in context:
- Zinc inhibits the reaction [N,N,N',N'-tetrakis(2-pyridylmethyl)ethylenediamine results in increased activity of CASP3 protein] (PMID 21239534)
- Zinc inhibits the reaction [N,N,N',N'-tetrakis(2-pyridylmethyl)ethylenediamine results in increased activity of CASP7 protein] (PMID 21239534)
- MT1 protein results in decreased susceptibility to Zinc (PMID 16723513)
- [Zinc binds to PRNP protein polymorphism] which binds to thioflavin T (PMID 16777497)
